Fluciclatide F 18 (USAN/INN)
KEGG drug D09903

## Properties
  Formula: C75H115FN18O27S3
  Exact mass: 1813.7351
  Mol weight: 1816.02

## Efficacy
  Diagnostic aid, Radioactive agent

## Targets
  ITGAV-ITGB3/ITGB5

## Pathways of the targets
  ECM-receptor interaction (hsa04512)

## Classification
  Target-based classification of drugs > Cell surface molecules and ligands > Cell adhesion molecules: other families > Integrins > ITGAV-ITGB3/ITGB5

## Cross-references
  CAS: 879894-01-6
  PubChem: 135626646
  LigandBox: D09903
